foxg1a (ZFIN:ZDB-GENE-990415-267)
GO-CAM causal activity model. Organism: Danio rerio.

Annotated activities:
- foxg1a acts causally upstream of or within neuron differentiation [PMID 18480279]
- foxg1a acts causally upstream of or within embryonic retina morphogenesis in camera-type eye [PMID 19823566]
- foxg1a acts causally upstream of or within nose development [PMID 18480279]